EC 3.4.22.B67: Ulp2 peptidase (BRENDA)

Protein in Saccharomyces cerevisiae: ULP2 (P40537) [Schwartz 2007, Kim 2009, Mullen 2011, Bylebyl 2003, Kroetz 2009, Li 2000, Lee 2011, Lewicki 2015, de Albuquerque 2018]; studied in [Ryu 2019, Ryu 2016, Ryu 2018]
Natural substrates and products in Saccharomyces cerevisiae: Ulp2 SUMO protease is required for proper spindle dynamics during cell cycle resumption following a DNA damage-induced cell cycle arrest. It is proposed that one or more proteins is sumoylated following DNA damage-induced checkpoint activation, and this substrate(s) must be desumoylated by Ulp2 for proper cell cycle resumption [Schwartz 2007]; polySUMO-protein conjugate + H2O -> SUMO + truncated polySUMO-protein conjugate + H2O (Ulp2 can cleave the SUMO-SUMO linkage in poly-SUMO chains) [Kim 2009]; polySUMO-protein conjugate + H2O -> SUMO + SUMO-SUMO + SUMO-SUMO-SUMO + truncated polySUMO-protein conjugate [Bylebyl 2003]; Smt3-modified protein conjugate + H2O -> Smt3 + protein (Ulp2 is able to cleave isopeptide-linked Smt3 molecules from natural substrates. Smt3-protein deconjugation by Ulp2 is important for normal meiotic development) [Li 2000]; Smt3-precursor + H2O -> SMT3 + peptide (Ulp2 is able to process the Smt3 precursor in vivo, albeit inefficiently relative to Ulp1) [Li 2000]
Substrates and products in Saccharomyces cerevisiae: polySUMO-protein conjugate + H2O -> SUMO + SUMO-SUMO + SUMO-SUMO-SUMO + truncated polySUMO-protein conjugate (Ulp2 is capable of cleaving SUMO chains) [Bylebyl 2003]; polySUMO-protein conjugate + H2O -> SUMO + truncated polySUMO-protein conjugate + H2O (Ulp2 can cleave the SUMO-SUMO linkage in poly-SUMO chains. The C-terminal noncatalytic domain of Ulp2 is required for efficient depolymerization of large poly-SUMO conjugates in vivo) [Kroetz 2009]; Smt3-modified protein conjugate + H2O -> Smt3 + protein (Ulp2 is able to cleave isopeptide-linked Smt3 molecules from natural substrates) [Li 2000]; di-SUMO + H2O -> 2 SUMO (25% degradation within 60 min) [de Albuquerque 2018]; hexa-SUMO + H2O -> SUMO + ? (95% degradation within 60 min) [de Albuquerque 2018]; tetra-SUMO + H2O -> SUMO + ? (55% degradation within 60 min) [de Albuquerque 2018]
Inhibitors (-) in Saccharomyces cerevisiae: no inhibition by phenylmethylsulfonyl fluoride or the Dub-specific inhibitor ubiquitin aldehyde [Li 2000]; N-ethylmaleimide [Li 2000]
Function in Saccharomyces cerevisiae: malfunction (ulp2DELTA mutants do not show persistent Rad53 phosphorylation following DNA damage, suggesting checkpoint signaling has been terminated and no longer asserts an arrest in these cells. Using Cdc14 localization as a cell cycle indicator, it is shown that nearly half of cells lacking Ulp2 can escape a checkpoint-induced metaphase arrest despite their inability to divide again. Moreover, half of permanently arrested ulp2DELTA cells show evidence of an aberrant mitotic spindle, suggesting that Ulp2 is required for proper spindle dynamics during cell cycle resumption following a DNA damage-induced cell cycle arrest) [Schwartz 2007]; physiological function (Ulp2 is required for proper spindle dynamics during cell cycle resumption following a DNA damage-induced cell cycle arrest) [Schwartz 2007]; malfunction (in yeast, mutants lacking Ulp2 accumulate high molecular weight SUMO-containing species only in the presence of wild-type Smt3. This is not the case in the smt3 mutants that do not have the critical lysine residues. Ulp2DELTA mutant strains are impaired in the mitotic-specific targeting of the condensin complex to chromatin, in particular rDNA chromatin. In addition, Ulp2 mutants display an increase in premature separation and fail to maintain cohesion at the regions proximal to centromere, which is caused in part by the poor regulation of the SUMO modification status of DNA Topoisomerase II) [Kim 2009]; physiological function (Ulp2 is required for the maintenance of chromosome structures. Ulp2 is specialized for chain editing activities) [Kim 2009]; malfunction (deletion of ULP2 promotes the accumulation of poly-SUMO chains and suppresses sgs1DELRA slx5D synthetic lethality and the slx5DELTA sporulation defect. It is speculated that the loss of ULP2 suppresses the toxicity of the sumoylated proteins that accumulate in slx5D-slx8D cells by permitting the extension of poly-SUMO chains on specific target proteins) [Mullen 2011]; physiological function (Ulp2 prevents accumulation of SUMO chains in yeast) [Bylebyl 2003]; physiological function (Ulp2 is a nuclear protein required for chromosome stability and cell cycle restart after checkpoint arrest) [Kroetz 2009]; malfunction (deletion of ULP2 results in a diverse set of aberrations, but the gene is not essential. In cells lacking Ulp2, specific Smt3-protein conjugates accumulate, and the conjugate pattern is distinct from that observed in a ulp1ts strain, which is defective for a distantly related Smt3-specific protease, Ulp1. The ulp2D mutant exhibits a pleiotropic phenotype that includes temperature-sensitive growth, abnormal cell morphology, decreased plasmid and chromosome stability, and a severe sporulation defect. The mutant is also hypersensitive to DNA damaging agents, hydroxyurea, and benomyl) [Li 2000]
Function in Saccharomyces cerevisiae: malfunction (spontaneous recombination is elevated in ulp2 strains. Ulp2 mutants display a reduced frequency of chromosome rearrangements. ulp2D mutants fail in chromosome segregation after exposure to methyl methanesulfonate) [Lee 2011]; physiological function (role for Ulp2p in preventing the formation of DNA lesions that must be repaired through recombination. Ulp2p is also required to either suppress or resolve recombination-induced attachments between sister chromatids) [Lee 2011]; malfunction (a robust SUMO stress response occurs in response to 1 M sorbitol treatment of a ulp2 deletant strain) [Lewicki 2015]; physiological function (the enzyme inhibits SUMO stress response consisting of consist of a simple SUMO conjugation-deconjugation cycle, overview. Isozyme Ulp2 is required to prevent the accumulation of SUMO chains in budding yeast) [Lewicki 2015]; physiological function (Ulp2 is recruited to transcriptionally active genes to control local polysumoylation. Mutant Ulp2 cells show impaired association of RNA polymerase II with, and diminished expression of, constitutively active genes and the inducible CUP1 gene. Ulp2 loss sensitizes cells to 6-azauracil, a hallmark of transcriptional elongation defects) [Ryu 2019]; physiological function (cells lacking Ulp2 display a twofold increase in transcript levels across chromosome I (ChrI) and ChrXII. This is due to the two chromosomes being present at twice their normal copy number. Extra copies of ChrI and ChrXII appear quickly following loss of active Ulp2 and can be eliminated following reintroduction of Ulp2 gene. Increased dosage of two genes on ChrI-CLN3 and CCR4, encoding a G1-phase cyclin and a subunit of the Ccr4-Not deadenylase complex, respectively, suppresses Ulp2-dependent aneuploidy) [Ryu 2016]; physiological function (the C-terminal regulatory domain of Ulp2 contains three distinct conserved motifs that control its in vivo substrate specificity and cell growth. Among them, a SUMO-interacting motif (SIM) coordinates with the domain of Ulp2 that binds to the nucleolar protein Csm1 to ensure maximal deSUMOylation of Ulp2's nucleolar substrates. The Csm1-binding domain of Ulp2 recruits this enzyme to the nucleolus, and Ulp2's C-terminal SIM promotes its SUMO protease activity and plays a key role in mediating the in vivo specificity of Ulp2) [de Albuquerque 2018]; physiological function (loss of Upl2 results in ChrI disomy, which is eliminated by extended passaging. The mRNA levels for almost all ribosomal proteins increase transiently upon initial loss of Ulp2, but elevated Ccr4 deadenylase levels limit excess ribosome formation. Extended passaging leads to increased levels of many small nucleolar RNAs involved in ribosome biogenesis, and higher dosage of three linked ChrXII small nucleolar RNA genes suppress ChrXII disomy in Ulp2 mutant cells) [Ryu 2018]
Localisation in Saccharomyces cerevisiae: nucleoplasm [Kim 2009]; nucleus (the N-terminal domain is essential for Ulp2 function and is required for nuclear targeting) [Kroetz 2009]; nucleus [Li 2000, Ryu 2019]
Variants in Saccharomyces cerevisiae: H531A (catalytic-site mutant demonstrates permanent arrest after DNA damage similar to ulp2 deletion mutant) [Kim 2009]; a triple-Ala mutant of the SUMO-interacting motif SIM does not cause a noticeable growth defect. Contrary to wild-type, the mutant motif does not bind to tetra-SUMO or hexa-SUMO protein conjugates. The mutant significantly reduces Ulp2's SUMO protease activity for all of the linear SUMO substrates [de Albuquerque 2018]
Cloning in Saccharomyces cerevisiae: expression as a GST-Ulp2 fusion protein by Escherichia coli [Li 2000]
Names used in Saccharomyces cerevisiae: Ulp2 SUMO protease [Schwartz 2007]; Smt3-specific protease [Kim 2009]; Ulp2 [Kim 2009, Mullen 2011, Li 2000, Lewicki 2015]; ULP2 SUMO isopeptidase [Mullen 2011]; SUMO isopeptidase Ulp2 [Bylebyl 2003]; SMT4 [Li 2000]; SUMO de-conjugating/chain-editing enzyme Ulp2p [Lee 2011]; Ulp2p [Lee 2011]; SUMO-specific protease [Lewicki 2015]

Protein in Arabidopsis thaliana: ULP2A (Q0WKV8), ULP2B (Q8L7S0) (ULP2A (Q0WKV8): isoform Spf2) [Castro 2018]
Function in Arabidopsis thaliana: physiological function (loss-of-function mutant's phenotypes included late flowering, altered leaf morphology and severely impaired seed production. Seeds are also bigger. Mutants constitutively accumulate SUMO conjugates, and expression in yeast complements the loss of Ulp2 but not ScUlp1. Isoform Spf1 seems to be much more expressed than isoform Spf2. Compared to Spf2, Spf1 mutant alleles display more prominent phenotypes in leaf morphology, flowering time, pigment accumulation, and increased SUMO conjugates) [Castro 2018]
Names used in Arabidopsis thaliana: At1g09730 [Castro 2018]; at4g33620 [Castro 2018]; probable ubiquitin-like-specific protease 2A [Castro 2018]; probable ubiquitin-like-specific protease 2B [Castro 2018]; Spf1 [Castro 2018]; SPF2 [Castro 2018]; Ulp2A [Castro 2018]; Ulp2B [Castro 2018]

Protein in Schizosaccharomyces pombe: studied in [Jongjitwimol 2014]
Substrates and products in Schizosaccharomyces pombe: sumoylated human eIF4GI + H2O -> ? (translation initiation factor and scaffold protein eIF4G is SUMOylated and associates with the SUMO protease Ulp2, partial co-localisation of recombinant human eIF4G and SUMO in stressed HeLa cells) [Jongjitwimol 2014]
Localisation in Schizosaccharomyces pombe: nucleus (isozyme Ulp2 is located mainly within the nucleus) [Jongjitwimol 2014]
Temperature optimum in Schizosaccharomyces pombe: 20 °C (assay at) [Jongjitwimol 2014]
Cloning in Schizosaccharomyces pombe: recombinant expression of TAP-tagged enzyme [Jongjitwimol 2014]
Purification in Schizosaccharomyces pombe: recombinant TAP-tagged enzyme by affinity chromatography, two translation initiation factors, eIF4G and eIF3h, co-purify with Ulp2 may be through the interaction of Ulp2 with other member(s) of the eIF3 complex [Jongjitwimol 2014]
Names used in Schizosaccharomyces pombe: SUMO protease [Jongjitwimol 2014]; Ulp2 [Jongjitwimol 2014]

Protein in Saccharomyces cerevisiae BY4741/2: ULP2 (P40537) [Lewicki 2015]

References:
[Schwartz 2007] Schwartz, D.C.; Felberbaum, R.; Hochstrasser, M. The Ulp2 SUMO protease is required for cell division following termination of the DNA damage checkpoint (2007), Mol. Cell. Biol., 27, 6948-6961.
[Kim 2009] Kim, J.H.; Baek, S.H. Emerging roles of desumoylating enzymes (2009), Biochim. Biophys. Acta, 1792, 155-162.
[Mullen 2011] Mullen, J.R.; Das, M.; Brill, S.J. Genetic evidence that polysumoylation bypasses the need for a SUMO-targeted Ub ligase (2011), Genetics, 187, 73-87.
[Bylebyl 2003] Bylebyl, G.R.; Belichenko, I.; Johnson, E.S. The SUMO isopeptidase Ulp2 prevents accumulation of SUMO chains in yeast (2003), J. Biol. Chem., 278, 44113-44120.
[Kroetz 2009] Kroetz, M.B.; Su, D.; Hochstrasser, M. Essential role of nuclear localization for yeast Ulp2 SUMO protease function (2009), Mol. Biol. Cell, 20, 2196-2206.
[Li 2000] Li, S.J.; Hochstrasser, M. The yeast ULP2 (SMT4) gene encodes a novel protease specific for the ubiquitin-like Smt3 protein (2000), Mol. Cell. Biol., 20, 2367-2377.
[Lee 2011] Lee, M.T.; Bakir, A.A.; Nguyen, K.N.; Bachant, J. The SUMO isopeptidase Ulp2p is required to prevent recombination-induced chromosome segregation lethality following DNA replication stress (2011), PLoS Genet., 7, e1001355.
[Lewicki 2015] Lewicki, M.C.; Srikumar, T.; Johnson, E.; Raught, B. The S. cerevisiae SUMO stress response is a conjugation-deconjugation cycle that targets the transcription machinery (2015), J. Proteomics, 118, 39-48.
[Jongjitwimol 2014] Jongjitwimol, J.; Feng, M.; Zhou, L.; Wilkinson, O.; Small, L.; Baldock, R.; Taylor, D.L.; Smith, D.; Bowler, L.D.; Morley, S.J.; Watts, F.Z. The S. pombe translation initiation factor eIF4G is SUMOylated and associates with the SUMO protease Ulp2 (2014), PLoS ONE, 9, e94182.
[Ryu 2019] Ryu, H.Y.; Su, D.; Wilson-Eisele, N.R.; Zhao, D.; Lopez-Giraldez, F.; Hochstrasser, M. The Ulp2 SUMO protease promotes transcription elongation through regulation of histone sumoylation (2019), EMBO J., 38, e102003 .
[Ryu 2016] Ryu, H.Y.; Wilson, N.R.; Mehta, S.; Hwang, S.S.; Hochstrasser, M. Loss of the SUMO protease Ulp2 triggers a specific multichromosome aneuploidy (2016), Genes Dev., 30, 1881-1894 .
[de Albuquerque 2018] de Albuquerque, C.P.; Suhandynata, R.T.; Carlson, C.R.; Yuan, W.T.; Zhou, H. Binding to small ubiquitin-like modifier and the nucleolar protein Csm1 regulates substrate specificity of the Ulp2 protease (2018), J. Biol. Chem., 293, 12105-12119 .
[Castro 2018] Castro, P.H.; Santos, M.A.; Freitas, S.; Cana-Quijada, P.; Lourenco, T.; Rodrigues, M.A.A.; Fonseca, F.; Ruiz-Albert, J.; Azevedo, J.E.; Tavares, R.M.; Castillo, A.G.; Bejarano, E.R.; Azevedo, H. Arabidopsis thaliana SPF1 and SPF2 are nuclear-located ULP2-like SUMO proteases that act downstream of SIZ1 in plant development (2018), J. Exp. Bot., 69, 4633-4649 .
[Ryu 2018] Ryu, H.Y.; Lopez-Giraldez, F.; Knight, J.; Hwang, S.S.; Renner, C.; Kreft, S.G.; Hochstrasser, M. Distinct adaptive mechanisms drive recovery from aneuploidy caused by loss of the Ulp2 SUMO protease (2018), Nat. commun., 9, 5417 .